Organism: Homo sapiens
Category: Metabolic

Description:
Metabolites of Furosemide are predicted with biotransformer.

Proteins:
Cytochrome P450 3A4 (CYP3A4, P08684)

Compounds and other labels in the diagram:
Furosemide; Liver

References:
PMID 35536252, PMID 11181494, PMID 3460094, PMID 3267210

Pathway: Furosemide Predicted Metabolism Pathway (SMP0174583)